RHEA:70895: N-terminal L-cysteinyl-[protein] + O2 = N-terminal S-hydroxy-S-oxy-L-cysteinyl-[protein] + H(+)

Left side:
- N-terminal L-cysteinyl-[protein]: GENERIC:12707; reactive part N-terminal L-cysteine residue (CHEBI:65250)
- O2 [dioxygen]: CHEBI:15379; formula O2, charge 0; SMILES O=O
Right side:
- N-terminal S-hydroxy-S-oxy-L-cysteinyl-[protein]: GENERIC:17973; reactive part N-terminal S-hydroxy-S-oxo-L-cysteine residue (CHEBI:156254)
- H(+) [hydron]: CHEBI:15378; formula H, charge 1; SMILES [H+]
Reaction SMILES (left to right): *C(=O)[C@@H]([NH3+])CS.O=O>>*C(=O)[C@@H]([NH3+])CS(=O)[O-].[H+]
Status: approved, chemically balanced.

Enzymes curated in Swiss-Prot (2 proteins, 2 organisms):
- Homo sapiens (Human): ADO, 2-aminoethanethiol dioxygenase (Q96SZ5; physiological direction left-to-right; experimental; PMID:31273118, PMID:32601061)
- Mus musculus (Mouse): Ado, 2-aminoethanethiol dioxygenase (Q6PDY2; physiological direction left-to-right; experimental; PMID:32601061)

Literature: PMID:31273118
